Phosphoacetylglucosamine mutase (gene PGM3, UniProt O95394, HMDBP01588, locus 6q14.1-q15); also called Acetylglucosamine phosphomutase, N-acetylglucosamine-phosphate mutase, PAGM, PGM 3, Phosphoglucomutase-3

Organism: Homo sapiens
EC: 5.4.2.3
General function: Involved in intramolecular transferase activity, phosphotransferases
Specific function: Interconverts GlcNAc-6-P and GlcNAc-1-P.
Domains: PGM_PMM_I (PF02878), PGM_PMM_II (PF02879), PGM_PMM_IV (PF00408)

Reactions:
N-Acetyl-glucosamine 1-phosphate = N-Acetyl-D-Glucosamine 6-Phosphate (experimental data)
N-Acetyl-D-Glucosamine 6-Phosphate = N-Acetyl-glucosamine 1-phosphate (experimental data; R08193)

Associated metabolites:
Magnesium; D-Ribulose 5-phosphate; D-Ribose 5-phosphate; Glucose 1-phosphate; N-Acetyl-glucosamine 1-phosphate; N-Acetyl-D-Glucosamine 6-Phosphate

Pathways:
Amino sugar and nucleotide sugar metabolism (map00520); Amino Sugar Metabolism (SMP00045); G(M2)-Gangliosidosis: Variant B, Tay-sachs disease (SMP00534); Salla Disease/Infantile Sialic Acid Storage Disease (SMP00240); Sialuria or French Type Sialuria (SMP00216); Tay-Sachs Disease (SMP00390); UDP-N-acetyl-alpha-D-glucosamine biosynthesis

Gene Ontology:
Biological process: UDP-N-acetylglucosamine biosynthetic process; hemopoiesis; dolichol-linked oligosaccharide biosynthetic process; post-translational protein modification; protein N-linked glycosylation via asparagine; glucosamine metabolic process
Cellular component: cytosol
Function: cation binding; intramolecular transferase activity, phosphotransferases; magnesium ion binding; isomerase activity; intramolecular transferase activity; catalytic activity; binding; phosphoacetylglucosamine mutase activity; metal ion binding; ion binding
Molecular function: phosphoacetylglucosamine mutase activity; magnesium ion binding
Process: primary metabolic process; carbohydrate metabolic process; metabolic process

References:
PMID 14574404, PMID 14702039, PMID 15489334, PMID 18669648, PMID 19690332, PMID 19413330, PMID 17974005, PMID 10721701, PMID 11004509, PMID 12174217